Organism: Xylella fastidiosa (strain M23)

Sub-pathway: N-acetyl-alpha-D-glucosamine 1-phosphate from alpha-D-glucosamine 6-phosphate (route II)
Step 2 of 2: Bifunctional protein GlmU, gene glmU (XfasM23_0421), UniProt B2I874, EC 2.7.7.23, 2.3.1.157
  alpha-D-glucosamine 1-phosphate + acetyl-CoA = N-acetyl-alpha-D-glucosamine 1-phosphate + CoA + H(+) [RHEA:13725]
  N-acetyl-alpha-D-glucosamine 1-phosphate + UTP + H(+) = UDP-N-acetyl-alpha-D-glucosamine + diphosphate [RHEA:13509]
  Cofactors: Mg(2+)
  Location: Cytoplasm
  Function: Catalyzes the last two sequential reactions in the de novo biosynthetic pathway for UDP-N-acetylglucosamine (UDP-GlcNAc). The C-terminal domain catalyzes the transfer of acetyl group from acetyl coenzyme A to glucosamine-1-phosphate (GlcN-1-P) to produce N-acetylglucosamine-1-phosphate (GlcNAc-1-P), which is converted into UDP-GlcNAc by the transfer of uridine 5-monophosphate (from uridine 5-triphosphate), a reaction catalyzed by the N-terminal domain.
  Evidence for the pathway: by sequence model

Sub-pathway: UDP-N-acetyl-alpha-D-glucosamine from N-acetyl-alpha-D-glucosamine 1-phosphate
Step 1 of 1: Bifunctional protein GlmU, gene glmU (XfasM23_0421), UniProt B2I874, EC 2.7.7.23, 2.3.1.157
  alpha-D-glucosamine 1-phosphate + acetyl-CoA = N-acetyl-alpha-D-glucosamine 1-phosphate + CoA + H(+) [RHEA:13725]
  N-acetyl-alpha-D-glucosamine 1-phosphate + UTP + H(+) = UDP-N-acetyl-alpha-D-glucosamine + diphosphate [RHEA:13509]
  Cofactors: Mg(2+)
  Location: Cytoplasm
  Function: Catalyzes the last two sequential reactions in the de novo biosynthetic pathway for UDP-N-acetylglucosamine (UDP-GlcNAc). The C-terminal domain catalyzes the transfer of acetyl group from acetyl coenzyme A to glucosamine-1-phosphate (GlcN-1-P) to produce N-acetylglucosamine-1-phosphate (GlcNAc-1-P), which is converted into UDP-GlcNAc by the transfer of uridine 5-monophosphate (from uridine 5-triphosphate), a reaction catalyzed by the N-terminal domain.
  Evidence for the pathway: by sequence model

Pathway: UDP-N-acetyl-alpha-D-glucosamine biosynthesis (nucleotide-sugar biosynthesis) in Xylella fastidiosa (strain M23).
